Type: protein
Organism: Homo sapiens

Targets:
- [this protein] up-regulates STK3 by binding. PMID 21084559
- [this protein] stabilizes STK3 by binding. PMID 16930133
- [this protein] up-regulates the activity of STK3/4 (protein family) by binding. PMID 19212654, PMID 21084559
- [this protein] stabilizes STK4 by binding. PMID 16930133
- [this protein] up-regulates STK4 by binding. PMID 21084559

Regulator: SAV1
Identifier: Q9H4B6
Protein name: Protein salvador homolog 1